Echothiophate Drug Metabolism Action Pathway (PW145149)

Organism: Homo sapiens
Category: Drug Action

Compounds and other labels in the diagram:
Echothiophate